L-histidine degradation into L-glutamate in Desulfotalea psychrophila (strain LSv54 / DSM 12343)

Class: Amino-acid degradation

Sub-pathway: N-formimidoyl-L-glutamate from L-histidine
Step 1 of 3: Histidine ammonia-lyase, gene hutH (DP2353), UniProt Q6AKP3, EC 4.3.1.3
  L-histidine = trans-urocanate + NH4(+) [RHEA:21232]
  Location: Cytoplasm
  Evidence for the pathway: by sequence model
Step 3 of 3: Imidazolonepropionase, gene hutI (DP2351), UniProt Q6AKP5, EC 3.5.2.7
  4-imidazolone-5-propanoate + H2O = N-formimidoyl-L-glutamate [RHEA:23660]
  Cofactors: Zn(2+), Fe(3+)
  Location: Cytoplasm
  Evidence for the pathway: by sequence model
